Relations of Homo sapiens PPIP5K1 in Comparative Toxicogenomics Database, through Pathway Commons
This database curates links between chemicals and genes. Its gene-to-gene pairs are inferred by rule, often only because both genes are linked to the same chemical, so the cited papers may not show a direct effect.

PPIP5K1 has its expression controlled by INS [PMID 28628672].
PPIP5K1 is affected by 3-isobutyl-1-methyl-7H-xanthine [PMID 28628672]; CGP 52608 [PMID 28238834]; Lactic Acid [PMID 30851411]; acrolein [PMID 32699268]; alpha-pinene [PMID 32699268]; benzo[a]pyrene [PMID 27901495]; bisphenol F [PMID 28628672]; caffeine [PMID 35688186]; calcitriol [PMID 26485663]; cyclosporin A [PMID 27989131]; dexamethasone [PMID 28628672]; doxorubicin [PMID 29803840]; gold molecular entity [PMID 34973136]; indometacin [PMID 28628672]; ivermectin [PMID 32959892]; methylmercury chloride [PMID 28001369]; ozone [PMID 32699268]; sodium arsenite [PMID 22714537, 29301061]; tert-butyl hydroperoxide [PMID 15336504]; testosterone [PMID 33359661]; valproic acid [PMID 25979313, 29154799]; volatile organic compound [PMID 32699268].
PPIP5K1 is in a complex with RORA.